An enzyme

Reaction:
- 15,16-dihydrobiliverdin + oxidized ferredoxin = biliverdin IXalpha + reduced ferredoxin

Reactions in KEGG:
- Biliverdin + Reduced ferredoxin <=> 15,16-Dihydrobiliverdin + Oxidized ferredoxin (R05818)

Substrates:
- 15,16-dihydrobiliverdin; oxidized ferredoxin

Products:
- biliverdin IXalpha; reduced ferredoxin

Pathways:
- Porphyrin metabolism (map00860)
- Biosynthesis of secondary metabolites (map01110)

This enzyme is 15,16-dihydrobiliverdin:ferredoxin oxidoreductase.
EC 1.3.7.2
Class: Oxidoreductases > Acting on the CH-CH group of donors > With an iron-sulfur protein as acceptor
Systematic name: 15,16-dihydrobiliverdin:ferredoxin oxidoreductase
Also called: PebA

Comment:
- Catalyses the two-electron reduction of biliverdin IXalpha at the C15 methine bridge. It has been proposed that this enzyme and EC 1.3.7.3, phycoerythrobilin:ferredoxin oxidoreductase, function as a dual enzyme complex in the conversion of biliverdin IXalpha into phycoerythrobilin.

Orthologs:
- 15,16-dihydrobiliverdin:ferredoxin oxidoreductase (pebA, K05369)

History:
- EC 1.3.7.2 created 2002

References:
- Frankenberg N et al. Functional genomic analysis of the HY2 family of ferredoxin-dependent bilin reductases from oxygenic photosynthetic organisms. Plant Cell 13:965-78 (2001) PMID:11283349
